# pimaricinolide synthase PimS2
KEGG ortholog K19204
Symbol: pimS2

Pathways:
  Type I polyketide structures (map01052)

Functional classification:
  KEGG Orthology (KO) > Brite Hierarchies > Protein families: metabolism > Polyketide biosynthesis proteins
  Polyketide biosynthesis proteins > Polyketide synthase (PKS) > Modular type I PKS > cis-AT PKS > Pimaricinolide synthase

References:
  Aparicio JF et al. A complex multienzyme system encoded by five polyketide synthase genes is involved in the biosynthesis of the 26-membered polyene macrolide pimaricin in Streptomyces natalensis. Chem Biol 7:895-905 (2000) PMID:11094342
